MNXR206558: reaction in the MetaNetX namespace

Reaction: N-acylsphingosine + NADP(+) + 2 H2O = dihydroceramide + O2 + NADPH
Not balanced or not checked.
Compounds:
- N-acylsphingosine (MNXM1563937; vmhM:crm_hs), C19H36NO3*, charge 0, SMILES [*]C(=O)N[C@@H](CO)[C@H](O)/C=C/CCCCCCCCCCCCC
- NADP(+) (MNXM5; chebi:58349), C21H25N7O17P3, charge -3, SMILES NC(=O)C1=CC=C[N+]([C@@H]2O[C@H](COP(=O)([O-])OP(=O)([O-])OC[C@H]3O[C@@H](N4C=NC5=C4N=CN=C5N)[C@H](OP(=O)([O-])[O-])[C@@H]3O)[C@@H](O)[C@H]2O)=C1
- H2O (WATER; mnx:WATER), H2O, charge 0, SMILES [H]O[H]
- dihydroceramide (MNXM1563953; vmhM:dhcrm_hs), C19H38NO3*, charge 0, SMILES [*]C(=O)N[C@@H](CO)[C@H](O)CCCCCCCCCCCCCCC
- O2 (MNXM735438; chebi:15379), O2, charge 0, SMILES O=O
- NADPH (MNXM738702; chebi:57783), C21H26N7O17P3, charge -4, SMILES NC(=O)C1=CN([C@@H]2O[C@H](COP(=O)([O-])OP(=O)([O-])OC[C@H]3O[C@@H](N4C=NC5=C4N=CN=C5N)[C@H](OP(=O)([O-])[O-])[C@@H]3O)[C@@H](O)[C@H]2O)C=CC1

The same reaction in each source database:
- VMH RE2675C2: O2 + h + Nicotinamide adenine dinucleotide phosphate - reduced + dihydroceramide => 2 Water + Nicotinamide adenine dinucleotide phosphate + N-acylsphingosine
